Organism: Homo sapiens

Complexes listed under this subunit:
1. [this subunit] x2 [PDB; PDB:5kz8, PDB:5eak, PDB:5kz7, PDB:8txy]

Subunit: MARK2